A lipid-related gene of Homo sapiens (LIPID MAPS Proteome Database).

Summary: This gene encodes a protein that functions as a molecular scaffold, linking receptors, including group 1 metabotropic glutamate receptors, to neuronal proteins. The encoded protein contains conserved domains, including a leucine zipper sequence, PDZ domain and a C-terminal PDZ-binding motif. Alternately spliced transcript variants have been observed for this gene.[provided by RefSeq, Dec 2012]

This is GRASP, GRP1 (general receptor for phosphoinositides 1)-associated scaffold protein (Homo sapiens).